# hsa-miR-212-3p
Organism: Homo sapiens
Identifier: MIMAT0000269

Regulation collected from pathway and interaction resources:
- CREB1 (Cyclic AMP-responsive element-binding protein 1) induces transcription of hsa-miR-212-3p [TransmiR; PMID 21059906, 21892154, 25617893]
- AHR (Aryl hydrocarbon receptor) induces transcription of hsa-miR-212-3p [TransmiR; PMID 25617893, 26377202]
- EGR1 (Early growth response protein 1) regulates transcription of hsa-miR-212-3p [ENCODE, TransmiR; PMID 20811575]
- GNRH1 (Progonadoliberin-1) induces transcription of hsa-miR-212-3p [TransmiR; PMID 21372146]
- RELA (Transcription factor p65) induces transcription of hsa-miR-212-3p [TransmiR; PMID 25601191]
- REST (RE1-silencing transcription factor) regulates transcription of hsa-miR-212-3p [ENCODE, TransmiR; PMID 24728992]